ZP1
Type: protein
Organism: Homo sapiens
Identifier: P60852
Protein name: Zona pellucida sperm-binding protein 1

Curated causal relations that act on it:
- SOHLH1 (Spermatogenesis- and oogenesis-specific basic helix-loop-helix-containing protein 1) increases the expression of ZP1 by transcriptional regulation.
  Evidence (PMID 16690745; Homo sapiens, HEK-293 cell): Cotransfection of a mouse Sohlh1 expression vector with E box-containing promoter regions of mouse Lhx8, Zp1, and Zp3 fused to luciferase resulted in significant transactivation . Mutation of the E box sequences abolished SOHLH1-dependent stimulation. Thus, Lhx8, Zp1, and Zp3 are likely direct downstream target genes of SOHLH1 through the E box elements in their promoters.